Kinetic measurements of one enzymatic reaction
Carica papaya: papain (EC 3.4.22.2), P00784. Source: Substrate specificity of barley cysteine endoproteases EP-A and EP-B (PMID 9576795).
  - forward direction
  values for wildtype, pH 6.5, 25.0 °C: kcat/Km(2-Aminobenzoyl-FQQP-3-nitrotyrosine-D) 1.66e+05 M^-1 s^-1

Reaction: H2O + 2-Aminobenzoyl-FQQP-3-nitrotyrosine-D <-> QP-3-nitrotyrosine-D + 2-Aminobenzoyl-FQ (SABIO-RK)